Pathway: IL-17 signaling pathway - Homo sapiens (human)
KEGG pathway hsa04657
Organism: Homo sapiens (human) (Eukaryotes > Animals > Mammals > Primates)
Class: Organismal Systems > Immune system

The interleukin 17 (IL-17) family, a subset of cytokines consisting of IL-17A-F, plays crucial roles in both acute and chronic inflammatory responses. IL-17A, the hallmark cytokine of the newly defined T helper 17 (TH17) cell subset, has important roles in protecting the host against extracellular pathogens, but also promotes inflammatory pathology in autoimmune disease, whereas IL-17F is mainly involved in mucosal host defense mechanisms. IL-17E (IL-25) is an amplifier of Th2 immune responses. IL-17C has biological functions similar to those of IL-17A. The functions of IL-17B and IL-17D remain largely elusive. The IL-17 family signals via their correspondent receptors and activates downstream pathways that include NF-kappaB, MAPKs and C/EBPs to induce the expression of antimicrobial peptides, cytokines and chemokines. The receptor proximal adaptor Act1 (an NF-kappaB activator 1) is considered as the master mediator in IL-17A signaling. It is likely that Act1 is a common signal adaptor also shared by other members mediated signalings in this family.

Interactions and regulation
  Key: -> activation, -| inhibition, => induced expression, =| repressed expression, --- binding, -+- dissociation, ..> indirect effect, -/- lost interaction, ... state change.
  IL25 -> the complex of IL17RA + IL17RB
  the complex of IL17RA + IL17RB -> TRADD; the complex of TRAF6 + TRAF3IP2
  TRADD -> FADD
  FADD -> CASP3/CASP8
  the complex of TRAF6 + TRAF3IP2 -> NFKB1/RELA; FOS group (FOS, FOSB, JUN, JUND, FOSL1) (indirect effect)
  FOS group => IL4; IL5; IL13; CCL17; CCL11
  NFKB1/RELA => IL4; IL5; IL13; CCL17; CCL11
  TRAF3IP2 -> IL17A; IL17RA
  IL17A -> the complex of IL17RA + IL17RC
  the complex of IL17RA + IL17RC -> MAPK1/MAPK3; GSK3B (indirect effect)
  the complex of IL17RA + IL17RC --- TRAF3IP2
  TRAF3IP2 -> the complex of TRAF5 + TRAF2
  TRAF3IP2 -> TRAF6 (ubiquitination)
  TRAF6 -> the complex of MAP3K7 + TAB3 + TAB2; CEBPB
  TRAF6 -> MAPK14 group (MAPK14, MAPK15, MAPK1, MAPK3, MAPK4, MAPK6, MAPK7, MAPK8, MAPK11, MAPK9, MAPK10, MAPK13, MAPK12) (indirect effect)
  the complex of MAP3K7 + TAB3 + TAB2 -> the complex of IKBKB + CHUK + IKBKG (phosphorylation)
  the complex of IKBKB + CHUK + IKBKG phosphorylates NFKBIA
  MAPK14 group -> FOS group
  FOS group => CXCL1/CXCL2/CXCL3; CXCL6/CXCL5; CXCL8; CXCL10; CCL2; CCL7; CCL20; IL6; TNF; PTGS2; CSF3; CSF2; DEFB4B/DEFB4A/124906748 [DEFB4]; MUC5AC/MUC5B; S100A7A/S100A7; S100A8; S100A9; LCN2; MMP1; MMP3; MMP9; MMP13
  CEBPB => CXCL1/CXCL2/CXCL3; CXCL6/CXCL5; CXCL8; CXCL10; CCL2; CCL7; CCL20; IL6; TNF; PTGS2; CSF3; CSF2; DEFB4B/DEFB4A/124906748 [DEFB4]; MUC5AC/MUC5B; S100A7A/S100A7; S100A8; S100A9; LCN2; MMP1; MMP3; MMP9; MMP13
  the complex of TRAF5 + TRAF2 -> ELAVL1
  the complex of TRAF5 + TRAF2 -| SRSF1
  GSK3B -| CEBPB (phosphorylation)
  MAPK1/MAPK3 -| CEBPB (phosphorylation)
  TRAF3 -| the complex of IL17RA + IL17RC
  the complex of TNFAIP3 + ANAPC5 -| TRAF6
  the complex of TNFAIP3 + ANAPC5 --- the complex of IL17RA + IL17RC
  TBK1 -| TRAF3IP2 (phosphorylation)
  NFKB1/RELA => CXCL1/CXCL2/CXCL3; CXCL6/CXCL5; CXCL8; CXCL10; CCL2; CCL7; CCL20; IL6; TNF; PTGS2; CSF3; CSF2; DEFB4B/DEFB4A/124906748 [DEFB4]; MUC5AC/MUC5B; S100A7A/S100A7; S100A8; S100A9; LCN2; MMP1; MMP3; MMP9; MMP13
  NFKB1/RELA -+- NFKBIA
  IL17F -> the complex of IL17RA + IL17RC
  TRAF4 -| TRAF3IP2
  IKBKE -> TRAF3IP2 (phosphorylation)
  USP25 -| TRAF6; the complex of TRAF5 + TRAF2
  IL17C -> the complex of IL17RA + IL17RE
  the complex of IL17RA + IL17RE -> the complex of TRAF6 + TRAF3IP2
  the complex of TRAF6 + TRAF3IP2 -> NFKB1/RELA; FOS group (indirect effect)
  FOS group => IL1B; IFNG
  NFKB1/RELA => IL1B; IFNG
  IL17B -> IL17RB
  IL17RB -> the complex of TRAF6 + TRAF3IP2
  the complex of TRAF6 + TRAF3IP2 -> NFKB1/RELA; FOS group (indirect effect)

Genes
  DEFB4B (100289462): defensin beta 4B [K21100]
  CEBPB (1051): CCAAT enhancer binding protein beta [K10048]
  TRAF3IP2 (10758): TRAF3 interacting protein 2 [K21124]
  IL17F (112744): interleukin 17F [K05494]
  CHUK (1147): component of inhibitor of nuclear factor kappa B kinase complex [K04467; EC 2.7.11.10]
  IL17RE (132014): interleukin 17 receptor E [K05168]
  MAPK14 (1432): mitogen-activated protein kinase 14 [K04441; EC 2.7.11.24]
  CSF2 (1437): colony stimulating factor 2 [K05427]
  CSF3 (1440): colony stimulating factor 3 [K05423]
  DEFB4A (1673): defensin beta 4A [K21100]
  ELAVL1 (1994): ELAV like RNA binding protein 1 [K13088]
  MAPK15 (225689): mitogen-activated protein kinase 15 [K19603; EC 2.7.11.24]
  TAB2 (23118): TGF-beta activated kinase 1 (MAP3K7) binding protein 2 [K04404]
  FOS (2353): Fos proto-oncogene, AP-1 transcription factor subunit [K04379]
  FOSB (2354): FosB proto-oncogene, AP-1 transcription factor subunit [K09029]
  IL17RA (23765): interleukin 17 receptor A [K05164]
  TAB3 (257397): TGF-beta activated kinase 1 (MAP3K7) binding protein 3 [K12793]
  IL17C (27189): interleukin 17C [K05491]
  IL17B (27190): interleukin 17B [K05490]
  TBK1 (29110): TANK binding kinase 1 [K05410; EC 2.7.11.10]
  CXCL1 (2919): C-X-C motif chemokine ligand 1 [K05505]
  CXCL2 (2920): C-X-C motif chemokine ligand 2 [K05505]
  CXCL3 (2921): C-X-C motif chemokine ligand 3 [K05505]
  GSK3B (2932): glycogen synthase kinase 3 beta [K03083; EC 2.7.11.26]
  USP25 (29761): ubiquitin specific peptidase 25 [K11849; EC 3.4.19.12]
  HSP90AA1 (3320): heat shock protein 90 alpha family class A member 1 [K04079]
  HSP90AB1 (3326): heat shock protein 90 alpha family class B member 1 [K04079]
  S100A7A (338324): S100 calcium binding protein A7A [K21126]
  IFNG (3458): interferon gamma [K04687]
  IKBKB (3551): inhibitor of nuclear factor kappa B kinase subunit beta [K07209; EC 2.7.11.10]
  IL1B (3553): interleukin 1 beta [K04519]
  IL4 (3565): interleukin 4 [K05430]
  IL5 (3567): interleukin 5 [K05428]
  IL6 (3569): interleukin 6 [K05405]
  CXCL8 (3576): C-X-C motif chemokine ligand 8 [K10030]
  IL13 (3596): interleukin 13 [K05435]
  IL17A (3605): interleukin 17A [K05489]
  CXCL10 (3627): C-X-C motif chemokine ligand 10 [K12671]
  JUN (3725): Jun proto-oncogene, AP-1 transcription factor subunit [K04448]
  JUND (3727): JunD proto-oncogene, AP-1 transcription factor subunit [K04449]
  LCN2 (3934): lipocalin 2 [K21129]
  MMP1 (4312): matrix metallopeptidase 1 [K01388; EC 3.4.24.7]
  MMP3 (4314): matrix metallopeptidase 3 [K01394; EC 3.4.24.17]
  MMP9 (4318): matrix metallopeptidase 9 [K01403; EC 3.4.24.35]
  MMP13 (4322): matrix metallopeptidase 13 [K07994; EC 3.4.24.-]
  MUC5AC (4586): mucin 5AC, oligomeric mucus/gel-forming [K13908]
  NFKB1 (4790): nuclear factor kappa B subunit 1 [K02580]
  NFKBIA (4792): NFKB inhibitor alpha [K04734]
  ANAPC5 (51433): anaphase promoting complex subunit 5 [K03352]
  IL17D (53342): interleukin 17D [K05492]
  IL17RB (55540): interleukin 17 receptor B [K05165]
  MAPK1 (5594): mitogen-activated protein kinase 1 [K04371; EC 2.7.11.24]
  MAPK3 (5595): mitogen-activated protein kinase 3 [K04371; EC 2.7.11.24]
  MAPK4 (5596): mitogen-activated protein kinase 4 [K06855; EC 2.7.11.24]
  MAPK6 (5597): mitogen-activated protein kinase 6 [K06855; EC 2.7.11.24]
  MAPK7 (5598): mitogen-activated protein kinase 7 [K04464; EC 2.7.11.24]
  MAPK8 (5599): mitogen-activated protein kinase 8 [K04440; EC 2.7.11.24]
  MAPK11 (5600): mitogen-activated protein kinase 11 [K04441; EC 2.7.11.24]
  MAPK9 (5601): mitogen-activated protein kinase 9 [K04440; EC 2.7.11.24]
  MAPK10 (5602): mitogen-activated protein kinase 10 [K04440; EC 2.7.11.24]
  MAPK13 (5603): mitogen-activated protein kinase 13 [K04441; EC 2.7.11.24]
  PTGS2 (5743): prostaglandin-endoperoxide synthase 2 [K11987; EC 1.14.99.1]
  RELA (5970): RELA proto-oncogene, NF-kB subunit [K04735]
  S100A7 (6278): S100 calcium binding protein A7 [K21126]
  S100A8 (6279): S100 calcium binding protein A8 [K21127]
  S100A9 (6280): S100 calcium binding protein A9 [K21128]
  MAPK12 (6300): mitogen-activated protein kinase 12 [K04441; EC 2.7.11.24]
  CCL2 (6347): C-C motif chemokine ligand 2 [K14624]
  CCL7 (6354): C-C motif chemokine ligand 7 [K05509]
  CCL11 (6356): C-C motif chemokine ligand 11 [K16597]
  CCL17 (6361): C-C motif chemokine ligand 17 [K21083]
  CCL20 (6364): C-C motif chemokine ligand 20 [K14625]
  CXCL6 (6372): C-X-C motif chemokine ligand 6 [K05506]
  CXCL5 (6374): C-X-C motif chemokine ligand 5 [K05506]
  SRSF1 (6426): serine and arginine rich splicing factor 1 [K12890]
  IL25 (64806): interleukin 25 [K05493]
  MAP3K7 (6885): mitogen-activated protein kinase kinase kinase 7 [K04427; EC 2.7.11.25]
  TNF (7124): tumor necrosis factor [K03156]
  TNFAIP3 (7128): TNF alpha induced protein 3 [K11859; EC 3.4.19.12]
  HSP90B1 (7184): heat shock protein 90 beta family member 1 [K09487]
  TRAF2 (7186): TNF receptor associated factor 2 [K03173; EC 2.3.2.27]
  TRAF3 (7187): TNF receptor associated factor 3 [K03174]
  TRAF5 (7188): TNF receptor associated factor 5 [K09849]
  TRAF6 (7189): TNF receptor associated factor 6 [K03175; EC 2.3.2.27]
  MUC5B (727897): mucin 5B, oligomeric mucus/gel-forming [K13908]
  FOSL1 (8061): FOS like 1, AP-1 transcription factor subunit [K04502]
  CASP3 (836): caspase 3 [K02187; EC 3.4.22.56]
  CASP8 (841): caspase 8 [K04398; EC 3.4.22.61]
  IL17RC (84818): interleukin 17 receptor C [K05166]
  IKBKG (8517): inhibitor of nuclear factor kappa B kinase regulatory subunit gamma [K07210]
  TRADD (8717): TNFRSF1A associated via death domain [K03171]
  FADD (8772): Fas associated via death domain [K02373]
  TRAF4 (9618): TNF receptor associated factor 4 [K09848]
  IKBKE (9641): inhibitor of nuclear factor kappa B kinase subunit epsilon [K07211; EC 2.7.11.10]

Drugs
  Bindarit (USAN/INN); Cipemastat (USAN/INN); Rebimastat (USAN/INN); Brodalumab (USAN); Ixekizumab (USAN); Afasevikumab (USAN/INN); Tibulizumab (USAN/INN); Otilimab (USAN); Bimekizumab (USAN/INN); Izokibep (USAN/INN)

Related pathways
  MAPK signaling pathway; Cytokine-cytokine receptor interaction; NF-kappa B signaling pathway; Apoptosis; Th17 cell differentiation

References
  Song X and Qian Y. IL-17 family cytokines mediated signaling in the pathogenesis of inflammatory diseases. Cell Signal 25:2335-47 (2013) doi:10.1016/j.cellsig.2013.07.021
  Song X and Qian Y. The activation and regulation of IL-17 receptor mediated signaling. Cytokine 62:175-82 (2013) doi:10.1016/j.cyto.2013.03.014
  Gu C et al. IL-17 family: cytokines, receptors and signaling. Cytokine 64:477-85 (2013) doi:10.1016/j.cyto.2013.07.022
  Gaffen SL et al. The IL-23-IL-17 immune axis: from mechanisms to therapeutic testing. Nat Rev Immunol 14:585-600 (2014) doi:10.1038/nri3707
  Iwakura Y et al. Functional specialization of interleukin-17 family members. Immunity 34:149-62 (2011) doi:10.1016/j.immuni.2011.02.012
  Qian Y et al. IL-17 signaling in host defense and inflammatory diseases. Cell Mol Immunol 7:328-33 (2010) doi:10.1038/cmi.2010.27
  Zhu S and Qian Y. IL-17/IL-17 receptor system in autoimmune disease: mechanisms and therapeutic potential. Clin Sci (Lond) 122:487-511 (2012) doi:10.1042/CS20110496
  Zenobia C and Hajishengallis G. Basic biology and role of interleukin-17 in immunity and inflammation. Periodontol 2000 69:142-59 (2015) doi:10.1111/prd.12083
  Reynolds JM et al. IL-17 family member cytokines: regulation and function in innate immunity. Cytokine Growth Factor Rev 21:413-23 (2010) doi:10.1016/j.cytogfr.2010.10.002
  Gaffen SL. Recent advances in the IL-17 cytokine family. Curr Opin Immunol 23:613-9 (2011) doi:10.1016/j.coi.2011.07.006
  Gaffen SL. An overview of IL-17 function and signaling. Cytokine 43:402-7 (2008) doi:10.1016/j.cyto.2008.07.017
  Hu Y et al. The IL-17 pathway as a major therapeutic target in autoimmune diseases. Ann N Y Acad Sci 1217:60-76 (2011) doi:10.1111/j.1749-6632.2010.05825.x
  Xu S and Cao X. Interleukin-17 and its expanding biological functions. Cell Mol Immunol 7:164-74 (2010) doi:10.1038/cmi.2010.21
  Pappu R et al. The IL-17 family cytokines in immunity and disease. J Clin Immunol 30:185-95 (2010) doi:10.1007/s10875-010-9369-6
  Gaffen SL. Structure and signalling in the IL-17 receptor family. Nat Rev Immunol 9:556-67 (2009) doi:10.1038/nri2586
  Shen F and Gaffen SL. Structure-function relationships in the IL-17 receptor: implications for signal transduction and therapy. Cytokine 41:92-104 (2008) doi:10.1016/j.cyto.2007.11.013
  Doyle MS et al. New insight into the functions of the interleukin-17 receptor adaptor protein Act1 in psoriatic arthritis. Arthritis Res Ther 14:226 (2012) doi:10.1186/ar4071
  Gaffen SL et al. The IL-17 cytokine family. Vitam Horm 74:255-82 (2006) doi:10.1016/S0083-6729(06)74010-9
  Chang SH and Dong C. Signaling of interleukin-17 family cytokines in immunity and inflammation. Cell Signal 23:1069-75 (2011) doi:10.1016/j.cellsig.2010.11.022
  Cortez DM et al. IL-17 stimulates MMP-1 expression in primary human cardiac fibroblasts via p38 MAPK- and ERK1/2-dependent C/EBP-beta , NF-kappaB, and AP-1 activation. Am J Physiol Heart Circ Physiol 293:H3356-65 (2007) doi:10.1152/ajpheart.00928.2007
  Qu F et al. TRAF6-dependent Act1 phosphorylation by the IkappaB kinase-related kinases suppresses interleukin-17-induced NF-kappaB activation. Mol Cell Biol 32:3925-37 (2012) doi:10.1128/MCB.00268-12
  Sharkhuu T et al. Mechanism of interleukin-25 (IL-17E)-induced pulmonary inflammation and airways hyper-reactivity. Clin Exp Allergy 36:1575-83 (2006) doi:10.1111/j.1365-2222.2006.02595.x
